Reaction: hexadecanoate (MNXM108) + alpha,alpha-trehalose (MNXM1364185) + Hepta-methyl triacontanoic acid (C30:0, plus 7 methyl branches) (MNXM4611) + 2 Octa-methyl tetracontatricosanoic acid (C34:0, 8 methyl-branched carbons) (MNXM4754) = tetra-acyl trehalose + 4 H2O (WATER)
Not balanced or not checked.
Compounds:
- hexadecanoate (MNXM108; chebi:7896), C16H31O2, charge -1, SMILES CCCCCCCCCCCCCCCC(=O)[O-]
- alpha,alpha-trehalose (MNXM1364185; chebi:16551), C12H22O11, charge 0, SMILES OC[C@H]1O[C@H](O[C@H]2O[C@H](CO)[C@@H](O)[C@H](O)[C@H]2O)[C@H](O)[C@@H](O)[C@@H]1O
- Hepta-methyl triacontanoic acid (C30:0, plus 7 methyl branches) (MNXM4611; biggM:hpmtria)
- Octa-methyl tetracontatricosanoic acid (C34:0, 8 methyl-branched carbons) (MNXM4754; biggM:omtta)
- tetra-acyl trehalose (named as in the source reaction)
- H2O (WATER; mnx:WATER), H2O, charge 0, SMILES [H]O[H]

The same reaction in each source database:
- BiGG: 4 H2O H2O + Tetra-acyl trehalose = 4 H+ + Hexadecanoate (n-C16:0) + Trehalose + Hepta-methyl triacontanoic acid (C30:0, plus 7 methyl branches) + 2 Octa-methyl tetracontatricosanoic acid (C34:0, 8 methyl-branched carbons)
- ModelSEED: 4 H+ + Palmitate + TRHL + hepta-methyl triacontanoic acid (C30:0, plus 7 methyl branches) + 2 octa-methyl tetracontatricosanoic acid (C34:0, 8 methyl-branched carbons) = 4 H2O + tetra-acyl trehalose

Names: tetra-acyl trehalose synthesis; TATS

Source identifiers: BiGG TATS, ModelSEED rxn10674
MetaNetX MNXR188892
